MNXR202153: reaction in the MetaNetX namespace

Reaction: (5R)-hydroxy-beta-trans-bergamotene + O2 = (3S)-3-[2-methyl-3-(3-methylbut-2-en-1-yl)oxiran-2-yl]-4-methylidenecyclohexan-1-one + H2O
Mass and charge balanced.
Compounds:
- (5R)-hydroxy-beta-trans-bergamotene (MNXM1378107; chebi:193167), C15H24O, charge 0, SMILES C=C1CC[C@@]2(O)C[C@@H]1[C@]2(C)CCC=C(C)C
- O2 (MNXM735438; chebi:15379), O2, charge 0, SMILES O=O
- (3S)-3-[2-methyl-3-(3-methylbut-2-en-1-yl)oxiran-2-yl]-4-methylidenecyclohexan-1-one (MNXM1378108; chebi:193168), C15H22O2, charge 0, SMILES C=C1CCC(=O)C[C@@H]1C1(C)OC1CC=C(C)C
- H2O (WATER; mnx:WATER), H2O, charge 0, SMILES [H]O[H]

The same reaction in each source database:
- MetaCyc RXN-23551: (5R)-hydroxy-beta-trans-bergamotene + dioxygen => (3S)-3-[2-methyl-3-(3-methylbut-2-en-1-yl)oxiran-2-yl]-4-methylidenecyclohexan-1-one + H2O
- Rhea 74699: (5R)-hydroxy-beta-trans-bergamotene + O2 = (3S)-3-[2-methyl-3-(3-methylbut-2-en-1-yl)oxiran-2-yl]-4-methylidenecyclohexan-1-one + H2O
